Decreased, sodium conductance 2 leads to Decreased, GABA release
Key event relationship 1244, AOP-Wiki
Upstream event: Decreased, sodium conductance 2
Downstream event: Decreased, GABA release

Part of:
- Sodium channel (Nav1.1) inhibition leading to population decline (AOP 197)